Organism: Homo sapiens
Source: CollecTRI
Content: signed transcription factor to target gene interactions collected from curated and text-mined resources

Repressed targets (2):
- MYOD1 (myogenic differentiation 1): GEREDB; PMID 20235149
- MYOG (myogenin): GEREDB; PMID 20235149

Targets with no sign in the literature, counted as activated by default (2):
- TERT (telomerase reverse transcriptase): ExTRI; PMID 20235149
- CLN3 (CLN3 lysosomal/endosomal transmembrane protein, battenin): ExTRI; PMID 11839825

Transcription factor: ZNF32 (zinc finger protein 32)
